1-[2-[(diphenylmethylene)amino]oxyethyl]-3,6-dihydro-2H-pyridine-5-carboxylic acid
Type: chemical
Organism: Homo sapiens
Identifier: CHEBI:92744

Targets:
1. 1-[2-[(diphenylmethylene)amino]oxyethyl]-3,6-dihydro-2H-pyridine-5-carboxylic acid (chemical) down-regulates the activity of SLC6A1 by chemical inhibition. PMID 7851497